Pathway figure: Human Hydrogen Sulfide Metabolism by Micronutrients, Preliminary Data
Paper: Modulation of Human Hydrogen Sulfide Metabolism by Micronutrients, Preliminary Data. Maurizio Dattilo, et al. Nutr Metab Insights. 2022;15:11786388211065372. PMC8743967, F1

Caption: Cysteine turn-over pathways. Cysteines are released from both dietary and endogenous protein catabolism in the form of the dimer Cys-S-S-Cys, L-cystine. This is then hydrolyzed into cells, consuming GSH, to provide free cysteines on demand. Extra amounts of cysteine result from intracellular conversion of methionine/homocysteine operated by CBS and CSE (transsulfurations pathway). Free cysteines are available for protein synthesis and for GSH de-novo biosynthesis. In alternative, cysteines are processed by CBS and CSE working according their alternative pathways or by CAT/3MPST to release H2S. Finally, cysteines may generate H2S by non-enzymatic conversion. Any excess of free cysteine is immediately removed by CDO so that intracellular cysteine concentration remains quite stable.
